Signalling family: TAFA signalling
Organism: Mus musculus
Source: CellChatDB v2

Ligand -> receptor pairs (+ joins subunits):
1. Tafa4 -> Fpr1 (secreted signaling; PMID 35712659)

Ligand-side genes: Tafa4 (Chemokine-like protein TAFA-4)
Receptor genes: Fpr1 (N-formyl peptide receptor 1)